diphenyleneiodonium
Gallus gallus, Comparative Toxicogenomics Database, MeSH C007517

Effects on cell and tissue processes:
- diphenyleneiodonium results in increased negative regulation of NAD(P)H oxidase activity, in Granulocytes (PMID 35508807)
- diphenyleneiodonium inhibits the reaction [cyclopiazonic acid results in increased neutrophic extracellular trap formation], in Granulocytes (PMID 35508807)
